Reaction: 2-oxoglutarate + L-histidinol phosphate = 3-(imidazol-4-yl)-2-oxopropyl phosphate + L-glutamate
Mass and charge balanced.
Compounds:
- 2-oxoglutarate (MNXM1368744; chebi:16810), C5H4O5, charge -2, SMILES O=C([O-])CCC(=O)C(=O)[O-]
- L-histidinol phosphate (MNXM1482; chebi:57980), C6H11N3O4P, charge -1, SMILES [NH3+][C@H](COP(=O)([O-])[O-])CC1=CNC=N1
- 3-(imidazol-4-yl)-2-oxopropyl phosphate (MNXM1456; chebi:57766), C6H7N2O5P, charge -2, SMILES O=C(COP(=O)([O-])[O-])CC1=CNC=N1
- L-glutamate (MNXM741173; chebi:29985), C5H8NO4, charge -1, SMILES [NH3+][C@@H](CCC(=O)[O-])C(=O)[O-]

The same reaction in each source database:
- BiGG: L-Glutamate + 3-(Imidazol-4-yl)-2-oxopropyl phosphate = 2-Oxoglutarate + L-Histidinol phosphate
- BiGG: 2-Oxoglutarate + L-Histidinol phosphate = L-Glutamate + 3-(Imidazol-4-yl)-2-oxopropyl phosphate
- BiGG: 2-Oxoglutarate + H+ + L-Histidinol phosphate = L-Glutamate + 3-(Imidazol-4-yl)-2-oxopropyl phosphate
- KEGG: L-Histidinol phosphate + 2-Oxoglutarate <=> 3-(Imidazol-4-yl)-2-oxopropyl phosphate + L-Glutamate
- MetaCyc: L-histidinol phosphate + 2-oxoglutarate <=> 3-(imidazol-4-yl)-2-oxopropyl phosphate + L-glutamate
- Rhea: L-histidinol phosphate + 2-oxoglutarate = 3-(imidazol-4-yl)-2-oxopropyl phosphate + L-glutamate
- SABIO-RK: L-Histidinol phosphate + 2-Oxoglutarate = L-Glutamate + 3-(Imidazol-4-yl)-2-oxopropyl phosphate
- ModelSEED: 2-Oxoglutarate + L-histidinol-phosphate = L-Glutamate + imidazole acetol-phosphate
- ModelSEED: L-Glutamate + imidazole acetol-phosphate = 2-Oxoglutarate + L-histidinol-phosphate
- VMH: 2-Oxoglutarate + L-Histidinol phosphate => L-glutamate + 3-(Imidazol-4-yl)-2-oxopropyl phosphate

Names: 5-Amino-2-oxopentanoate:2-oxoglutarate aminotransferase, chloroplast; Histidinol-phosphate transaminase; Histidinol phosphate transaminase; 5-amino-2-oxopentanoate:2-oxoglutarate aminotransferase; 5-Amino-2-oxopentanoate:2-oxoglutarate aminotransferase; Histidinol-phosphate aminotransferase; IAP transaminase; Imidazole acetol-phosphate transaminase; Imidazolylacetolphosphate aminotransferase; L-histidinol phosphate aminotransferase; L-histidinol-phosphate:2-oxoglutarate aminotransferase; R03243; glutamic-imidazoleacetol phosphate transaminase; histidine:imidazoleacetol phosphate transaminase; histidinol phosphate aminotransferase; histidinol-phosphate aminotransferase; histidinol-phosphate transaminase; histidinol-phosphate transaminase reversible; imidazoleacetol phosphate transaminase; imidazolylacetolphosphate aminotransferase; imidazolylacetolphosphate transaminase; HISTAMINOTRANS-RXN.m; HISTAMINOTRANS-RXN.d; HISTAMINOTRANS-RXN.e
EC numbers: 2.6.1.9 (histidinol-phosphate transaminase)
Source identifiers: BiGG AOOAh, BiGG HSTPT, BiGG HSTPTr, KEGG R03243, MetaCyc HISTAMINOTRANS-RXN, Rhea 23744, SABIO-RK 3064, ModelSEED rxn02320, ModelSEED rxn27926, ModelSEED rxn33284, ModelSEED rxn38148, VMH HSTPTr
MetaNetX MNXR95852
